Koduru2022 - Leuconostoc mesenteroides subsp. mesenteroides ATCC 8293 (BioModels MODEL2311240001): Lysine biosynthesis
Organism: Leuconostoc mesenteroides subsp. mesenteroides ATCC 8293
17 reactions and 15 genes.

reaction | equation | compartment | EC | gene rule | PMID
homoserine dehydrogenase (NADH) | L-Aspartate 4-semialdehyde + H+ + NADH -> L-Homoserine + NAD+ | cytoplasm | 1.1.1.3 | LEUM_RS03830 | -
homoserine dehydrogenase (NADPH) | L-Aspartate 4-semialdehyde + H+ + NADPH -> L-Homoserine + NADP+ | cytoplasm | 1.1.1.3 | LEUM_RS03830 | -
aspartate-semialdehyde dehydrogenase | L-Aspartate 4-semialdehyde + NADP+ + Phosphate <-> 4-Phospho-L-aspartate + H+ + NADPH | cytoplasm | 1.2.1.11 | LEUM_RS09445 | -
aspartate kinase | L-Aspartate + ATP <-> 4-Phospho-L-aspartate + ADP | cytoplasm | 2.7.2.4 | LEUM_RS03820 | -
succinyldiaminopimelate transaminase | 2-Oxoglutarate + N-Succinyl-LL-2,6-diaminoheptanedioate <-> L-Glutamate + N-Succinyl-2-L-amino-6-oxoheptanedioate | cytoplasm | 2.6.1.17 | LEUM_RS00290 | -
E N-acetyl-L,L-diaminopimelate aminotransferase | 2-Oxoglutarate + N6-Acetyl-LL-2,6-diaminoheptanedioate <-> L-Glutamate + N-Acetyl-L-2-amino-6-oxopimelate | cytoplasm | 2.6.1.- | LEUM_RS08960 | -
Acetyl CoA L 2 3 4 5 tetrahydrodipicolinate N2 acetyltransferase | Acetyl-CoA + H2O + 2,3,4,5-Tetrahydrodipicolinate <-> CoA + N-Acetyl-L-2-amino-6-oxopimelate | cytoplasm | 2.3.1.89 | dapD [LEUM_RS03255] | -
succinyl-diaminopimelate desuccinylase | H2O + N-Succinyl-LL-2,6-diaminoheptanedioate <-> LL-2,6-Diaminoheptanedioate + Succinate | cytoplasm | 3.5.1.18 | LEUM_RS02090 or LEUM_RS04790 | -
N6-Acetyl-LL-2,6-diaminoheptanedioate amidohydrolase | H2O + N6-Acetyl-LL-2,6-diaminoheptanedioate <-> LL-2,6-Diaminoheptanedioate + Acetate | cytoplasm | 3.5.1.47 | LEUM_RS03260 or LEUM_RS00530 | -
diaminopimelate epimerase | LL-2,6-Diaminoheptanedioate -> meso-2,6-Diaminoheptanedioate | cytoplasm | 5.1.1.7 | - | -
diaminopimelate decarboxylase | meso-2,6-Diaminoheptanedioate + H+ -> CO2 + L-Lysine | cytoplasm | 4.1.1.20 | lysA [LEUM_RS03250] | -
UDP-N-acetylmuramoyl-L-alanyl-D-glutamyl-meso-2,6-diaminopimelate synthetase | meso-2,6-Diaminoheptanedioate + ATP + UDP-N-acetylmuramoyl-L-alanyl-D-glutamate -> ADP + H+ + Phosphate + UDP-N-acetylmuramoyl-L-alanyl-D-gamma-glutamyl-meso-2,6-diaminopimelate | cytoplasm | 6.3.2.13 | murE [LEUM_RS03580] or LEUM_RS08720 | -
dihydrodipicolinate synthase | L-Aspartate 4-semialdehyde + Pyruvate -> 2,3-Dihydrodipicolinate + 2 H2O + H+ | cytoplasm | 4.2.1.52 | dapA [LEUM_RS03265] | -
dihydrodipicolinate reductase (NADPH) | 2,3-Dihydrodipicolinate + H+ + NADPH -> NADP+ + 2,3,4,5-Tetrahydrodipicolinate | cytoplasm | 1.3.1.26 | dapB [LEUM_RS03270] | -
2,3,4,5-Tetrahydrodipicolinate:NAD+ oxidoreductase | 2,3-Dihydrodipicolinate + H+ + NADH <-> NAD+ + 2,3,4,5-Tetrahydrodipicolinate | cytoplasm | 1.17.1.8 | dapB [LEUM_RS03270] | -
tetrahydrodipicolinate succinylase | H2O + Succinyl-CoA + 2,3,4,5-Tetrahydrodipicolinate -> CoA + N-Succinyl-2-L-amino-6-oxoheptanedioate | cytoplasm | 2.3.1.117 | dapD [LEUM_RS03255] | -
apolipoprotein N-acyl transferase | Acetyl-CoA + H2O + 2,3,4,5-Tetrahydrodipicolinate <-> N Acetyl L 2 amino 6 oxopimelate + CoA | cytoplasm | 2.3.1.89 | dapD [LEUM_RS03255] | -